Reaction: CDP-1,2-diacyl-sn-glycerol(18:2(9Z,12Z)/20:5(5Z,8Z,11Z,14Z,17Z)) (MNXM1092665) + myo-inositol (MNXM1105941) = Phosphatidylinositol(18:2(9Z,12Z)/20:5(5Z,8Z,11Z,14Z,17Z)) (MNXM1093619) + CMP (MNXM1103302)
Not balanced or not checked.
Compounds:
- CDP-1,2-diacyl-sn-glycerol(18:2(9Z,12Z)/20:5(5Z,8Z,11Z,14Z,17Z)) (MNXM1092665; biggM:cdp12dgr182n6205n3)
- myo-inositol (MNXM1105941; chebi:17268), C6H12O6, charge 0, SMILES O[C@H]1[C@H](O)[C@@H](O)[C@H](O)[C@@H](O)[C@H]1O
- Phosphatidylinositol(18:2(9Z,12Z)/20:5(5Z,8Z,11Z,14Z,17Z)) (MNXM1093619; biggM:pail182n6205n3)
- CMP (MNXM1103302; chebi:60377), C9H12N3O8P, charge -2, SMILES NC1=NC(=O)N([C@@H]2O[C@H](COP(=O)([O-])[O-])[C@@H](O)[C@H]2O)C=C1

The same reaction in each source database:
- BiGG: CMP C9H12N3O8P + H+ + Phosphatidylinositol(18:2(9Z,12Z)/20:5(5Z,8Z,11Z,14Z,17Z)) = Myo-Inositol + CDP-1,2-diacyl-sn-glycerol(18:2(9Z,12Z)/20:5(5Z,8Z,11Z,14Z,17Z))

Names: CDP-diacylglycerol: myo-inositol 3-phosphatidyl transferase (18:2(9Z,12Z)/20:5(5Z,8Z,11Z,14Z,17Z))

Source identifiers: BiGG CDIPT_LNA_EPA_c
MetaNetX MNXR155084
